Glycosylation in Melanoma Progression
The Role of Glycosylation in Melanoma Progression. Chiara De Vellis, et al. Cells. 2021 Aug;10(8):2136. PMC8393314, F1

Glycosyltransferases as emerging effectors of melanoma progression. Schematic representation of selected glycosyltransferases and their role in the different stages of melanoma progression, based on the American Joint Committee on Cancer (AJCC) staging system. Stage I melanoma is no more than 1 mm thick; stage II extends beyond the epidermis into the thick dermis layer of the skin; stage III has metastasized to nearby lymph nodes, lymph vessels or skin; stage IV has metastasized to other places throughout the body, such as the brain, lungs or liver. Expression levels of FUT1/2, GCNT2 and GnT-III are high in early-stage and diminish during melanoma progression, whereas expression of FUT4/8, GCNT3, GnT-V, ST3GAL1, ST3GAL3 and ST6GAL1 are higher in late-stage melanomas. Glycosyltransferases may promote melanoma progression by several mechanisms: (1) interaction between Siglec1-expressing macrophages and metastatic cells facilitates metastatic colonization []; (2) loss of GCNT2 enhances growth factor receptor and integrin-mediated cell proliferation signaling pathways promoting melanoma growth and survival []; (3) Siglec-9/sialoligand interactions result in a tumor glycosylation-dependent circuit that suppresses CD8+ T cell effector responses in the tumor microenvironment []; (4) FUT8-mediated core fucosylation prevents L1CAM cleavage by plasmin, facilitating melanoma cell invasion []; (5) ST3GAL1 promotes melanoma metastasis through AXL []; (6) GnT-III represses metastasis through regulation of EGFR, integrins and cadherins [,,]; (7) FUT4 regulates melanoma cell migration and invasion through activation of the PI3K/AKT signaling pathway []; (8) GCNT3 promotes melanoma cell migration and invasion through stabilization of MCAM []. See text for details regarding the role of the reported glycosyltransferases. Abbreviations used in the figure are listed in the “Abbreviation” section.

Automatic matches of the figure's words to Homo sapiens gene names (unchecked): GCNT2, FUT2, FUT1, ST3GAL3, FUT4, FUT8, GCNT3, ST6GAL1, F2, TG, TH, PLG, AXL, EGFR, CDH1, ST3GAL5, ST6GALNAC2, MCAM, GAL
Automatic matches of the figure's words to Mus musculus gene names (unchecked): Gcnt2, Fut2, Fut1, St3gal3, Fut4, Fut8, Gcnt3, St6gal1, F2, Tg, Th, Plg, Axl, Egfr, Cdh1, St3gal5, St6galnac2, Mcam, Gal
